One subsystem of iIS312_Trypomastigote, a genome-scale metabolic model of Trypanosoma cruzi Dm28c: 9 reactions and 8 genes.

1. Glutamyl tRNA synthetase  mitochondrial, EC 6.1.1.17, 6.1.1.24
   ATP C10H12N5O13P3 + L-Glutamate + TRNA (Glu) → AMP + L-Glutamyl-tRNA(Glu) + Diphosphate  (mitochondria)
   Genes: TCDM_02101

2. Cysteine transaminase, EC 2.6.1.3, 2.6.1.1
   L-Glutamate + Mercaptopyruvate → 2-Oxoglutarate + L-Cysteine  (cytosol)
   Genes: TCDM_00869 or TCDM_03633

3. Aspartate transaminase
   3-Sulfino-L-alanine + 2-Oxoglutarate → L-Glutamate + 3 Sulfinylpyruvate  (cytosol)
   Genes: TCDM_00869 or TCDM_03633

4. Gamma-glutamylcysteine synthetase, EC 6.3.2.2
   ATP C10H12N5O13P3 + L-Cysteine + L-Glutamate → ADP C10H12N5O10P2 + Gamma-L-Glutamyl-L-cysteine + H+ + Phosphate  (cytosol)
   Genes: TCDM_09878 Closed in the default model.

5. Glutathione synthetase, EC 6.3.2.3
   ATP C10H12N5O13P3 + Gamma-L-Glutamyl-L-cysteine + Glycine → ADP C10H12N5O10P2 + Reduced glutathione + H+ + Phosphate  (cytosol)
   Genes: TCDM_05422 Closed in the default model.

6. Glutamyl-tRNA synthetase, EC 6.1.1.17, 6.1.1.24
   ATP C10H12N5O13P3 + L-Glutamate + TRNA (Glu) → AMP C10H12N5O7P + L-Glutamyl-tRNA(Glu) + Diphosphate  (cytosol)
   Genes: TCDM_02101

7. Glutamine synthetase, EC 6.3.1.2
   ATP C10H12N5O13P3 + L-Glutamate + Ammonium → ADP C10H12N5O10P2 + L-Glutamine + H+ + Phosphate  (cytosol)
   Genes: TCDM_13663

8. Glutaminyl-tRNA synthetase, EC 6.1.1.18
   ATP C10H12N5O13P3 + L-Glutamine + TRNA(Gln) → AMP C10H12N5O7P + L-Glutaminyl-tRNA(Gln) + Diphosphate  (cytosol)
   Genes: TCDM_03150

9. Nicotinate-mononucleotide adenylyltransferase, EC 6.3.5.1
   ATP C10H12N5O13P3 + Deamino-NAD+ + L-Glutamine + H2O → AMP C10H12N5O7P + L-Glutamate + H+ + NAD+ + Diphosphate  (cytosol)
   Genes: TCDM_05072 Closed in the default model.

Genes: TCDM_00869, TCDM_03633, TCDM_09878, TCDM_02101, TCDM_03150, TCDM_05422, TCDM_13663, TCDM_05072

Subsystem: *Glutamate Metabolism